Candidate Homo sapiens genes, from OCR of the figure and alias matching: EGFR, HRAS, KRAS, NRAS, BRAF, MAP2K1, MAP2K2, MAPK3, MAPK1

Caption: MAPK pathway—left: normal pathway, right: V600E mutation and target sites for BRAF and MEK inhibitors.
Paper: Targeting BRAF mutations in non-small cell lung cancer. Connor Gerard O’Leary, et al. Transl Lung Cancer Res. 2019 Dec;8(6):1119-1124. PMC6976351, F1
Pathway figure: MAPK pathway—left: normal pathway, right: V600E mutation and target sites for BRAF and MEK inhibitors
